Reaction: GTP (MNXM1103553) + dihydrolipoic acid (MNXM1370824) = (R)-lipoate (MNXM1371179) + H(+) (MNXM1) + dGTP (MNXM344) + H2O (WATER)
Mass and charge balanced.
Compounds:
- GTP (MNXM1103553; chebi:37565), C10H12N5O14P3, charge -4, SMILES NC1=NC2=C(N=CN2[C@@H]2O[C@H](COP(=O)([O-])OP(=O)([O-])OP(=O)([O-])[O-])[C@@H](O)[C@H]2O)C(=O)N1
- dihydrolipoic acid (MNXM1370824; chebi:18047), C8H16O2S2, charge 0, SMILES O=C(O)CCCCC(S)CCS
- (R)-lipoate (MNXM1371179; chebi:83088), C8H13O2S2, charge -1, SMILES O=C([O-])CCCC[C@@H]1CCSS1
- H(+) (MNXM1; mnx:PROTON), H, charge 1, SMILES [H+]
- dGTP (MNXM344; chebi:61429), C10H12N5O13P3, charge -4, SMILES NC1=NC2=C(N=CN2[C@H]2C[C@H](O)[C@@H](COP(=O)([O-])OP(=O)([O-])OP(=O)([O-])[O-])O2)C(=O)N1
- H2O (WATER; mnx:WATER), H2O, charge 0, SMILES [H]O[H]

The same reaction in each source database:
- SABIO-RK: GTP + Dihydrolipoate = H2O + dGTP + Lipoate

Names: ribonucleoside-triphosphate reductase (thioredoxin)
EC numbers: 1.17.4.2 (ribonucleoside-triphosphate reductase (thioredoxin))
Source identifiers: SABIO-RK 12187
MetaNetX MNXR144371
